MNXR201400: reaction in the MetaNetX namespace

Reaction: reduced [NADPH--hemoprotein reductase] (MNXM1090405) + 6alpha-hydroxy-28-norcastasterone (MNXM1376330) + O2 (MNXM735438) = oxidized [NADPH--hemoprotein reductase] (MNXM1090406) + 28-norcastasterone (MNXM1376331) + 2 H2O (WATER)
Not balanced or not checked.
Compounds:
- reduced [NADPH--hemoprotein reductase] (MNXM1090405; rheaG:11964)
- 6alpha-hydroxy-28-norcastasterone (MNXM1376330; chebi:188996), C27H48O5, charge 0, SMILES CC(C)C[C@@H](O)[C@H](O)[C@@H](C)[C@H]1CC[C@H]2[C@@H]3C[C@H](O)[C@H]4C[C@H](O)[C@H](O)C[C@]4(C)[C@H]3CC[C@]12C
- O2 (MNXM735438; chebi:15379), O2, charge 0, SMILES O=O
- oxidized [NADPH--hemoprotein reductase] (MNXM1090406; rheaG:11965)
- 28-norcastasterone (MNXM1376331; chebi:188997), C27H46O5, charge 0, SMILES CC(C)C[C@@H](O)[C@H](O)[C@@H](C)[C@H]1CC[C@H]2[C@@H]3CC(=O)[C@H]4C[C@H](O)[C@H](O)C[C@]4(C)[C@H]3CC[C@]12C
- H2O (WATER; mnx:WATER), H2O, charge 0, SMILES [H]O[H]

The same reaction in each source database:
- Rhea 70155: 6alpha-hydroxy-28-norcastasterone + reduced [NADPH--hemoprotein reductase] + O2 = 28-norcastasterone + oxidized [NADPH--hemoprotein reductase] + 2 H2O + H(+)
